Organism: Homo sapiens
Source: HumanCellMap, localization

Members (406):
AASS, ABCB10, ABCB7, ABHD10, ACAD9, ACADM, ACADSB, ACADVL, ACAT1, ACO2, ACOT1, ACOT2, ACOT9, ACSF3, ACSS1, ADCK2, AFG3L2, AGK, AIFM1, AK2, AK3, AK4, AKAP1, ALAS1, ALDH18A1, ALDH1B1, ALDH1L2, ALDH2, ALDH7A1, ALDH9A1, ANGEL2, APOO, APOOL, ARL2, ATAD3A, ATAD3B, ATP5F1A, ATP5F1B, ATP5IF1, ATP5ME, ATP5PB, ATP5PF, ATPAF1, BCKDHA, BCKDK, BCS1L, BID, C1QBP, C8orf82, CABYR
CARS2, CDK5RAP1, CHCHD3, CHCHD4, CHCHD6, CKMT1A, CLPB, CLPP, CLPX, CLUH, CMC4, COA7, COQ3, COQ5, COQ6, COQ8A, COX11, COX15, COX16, COX19, COX4I1, COX5A, COX5B, COX6B1, COX6C, COX7A2L, CPOX, CRAT, CYC1, CYCS, DAP3, DARS2, DBT, DCXR, DDX28, DHTKD1, DHX30, DIABLO, DLAT, DLD, DLST, DNAJA3, DNAJC11, DNAJC30, EARS2, ECH1, ECHS1, ECSIT, EIF4A2, ELAC2
ENDOG, ERAL1, ETFA, ETFB, ETFRF1, EXOG, FAM136A, FAM162A, FASTKD1, FASTKD2, FASTKD3, FASTKD5, FDX1, FECH, FLAD1, FOXRED1, GARS1, GATB, GCDH, GFER, GFM1, GFM2, GHITM, GLRX5, GLS, GLUD1, GPD2, GRPEL1, GRSF1, GTPBP10, GTPBP3, GTPBP6, GUF1, HADH, HADHA, HARS2, HAX1, HCCS, HDHD5, HIBCH, HIGD2A, HINT2, HSD17B10, HSDL2, HSPA9, HSPD1, HSPE1, IARS2, IBA57, IDH2
IDH3B, IMMP1L, IMMT, ISCU, KARS1, KGD4, KIAA1191, KIF4B, LACTB, LARS2, LETM1, LIAS, LONP1, LRPPRC, LYPLAL1, LYRM2, LYRM4, LYRM7, MAIP1, MCCC2, MDH2, ME2, MED10, METTL15, METTL8, MGME1, MICU1, MICU2, MICU3, MIX23, MMAB, MPC2, MRM3, MRPL10, MRPL12, MRPL19, MRPL20, MRPL21, MRPL22, MRPL24, MRPL37, MRPL40, MRPL41, MRPL42, MRPL43, MRPL44, MRPL45, MRPL46, MRPL48, MRPL50
MRPL55, MRPL58, MRPS11, MRPS14, MRPS15, MRPS16, MRPS17, MRPS18B, MRPS2, MRPS22, MRPS23, MRPS24, MRPS25, MRPS26, MRPS27, MRPS28, MRPS31, MRPS34, MRPS35, MRPS5, MRPS6, MRPS7, MRPS9, MRRF, MTERF3, MTHFD1L, MTHFD2, MTIF2, MTNAP1, MTO1, MTPAP, MTRES1, MTRF1L, MTX2, MYCBP2, NAA50, NARS2, NDUFA10, NDUFA12, NDUFA13, NDUFA2, NDUFA4, NDUFA5, NDUFA6, NDUFA8, NDUFA9, NDUFAF1, NDUFAF2, NDUFAF3, NDUFAF4
NDUFAF5, NDUFAF7, NDUFB10, NDUFB11, NDUFB5, NDUFB8, NDUFB9, NDUFS1, NDUFS2, NDUFS3, NDUFS4, NDUFS6, NDUFS7, NDUFS8, NDUFV1, NDUFV2, NDUFV3, NFS1, NFU1, NGRN, NIPSNAP1, NME4, NNT, NOA1, NT5DC2, NUBPL, NUDT8, OAT, OCIAD2, OGDH, OMA1, OPA1, OPA3, OXA1L, OXCT1, OXSM, PARL, PCK2, PDE12, PDHA1, PDHB, PDHX, PDK1, PDK2, PDK3, PDP1, PDPR, PDSS1, PGAM5, PHB1
PHB2, PITRM1, PLGRKT, PMPCA, PNKD, PNPLA8, PNPT1, POLDIP2, POLG, POLRMT, POTEE, PPA2, PPIF, PRDX3, PREPL, PRORP, PSMG1, PTAR1, PTCD3, PTGES2, PTPMT1, PUS1, PYCR1, PYCR2, QRSL1, QTRT2, RARS2, RBFA, RPUSD4, RTN4IP1, SAMM50, SARS2, SCO1, SCO2, SDHA, SDHAF3, SDHB, SERAC1, SFXN2, SFXN4, SHMT2, SIRT3, SLC25A12, SLC25A13, SLC25A24, SLC25A25, SLC30A9, SMIM12, SMIM20, SPATA20
SPRYD4, SSBP1, STARD7, STOML2, SUCLA2, SUCLG2, SUOX, SUPV3L1, TACO1, TARS2, TBRG4, TCAIM, TDRP, TEFM, TFAM, TFB2M, THEM4, THG1L, THNSL1, TIMM13, TIMM17B, TIMM23, TIMM29, TIMM44, TIMM50, TIMM8A, TIMM8B, TIMMDC1, TMEM126A, TMEM126B, TMEM242, TMEM65, TMLHE, TOP3A, TRAP1, TRIAP1, TRIT1, TRMT1, TRMT10C, TRMT11, TRMT2B, TRMT5, TRMT61B, TSFM, TTC19, TWNK, UQCC1, UQCC3, UQCC6, UQCRB
UQCRFS1, VARS2, VWA8, WARS2, YARS2, YME1L1

Category: mitochondrial intermembrane space